Relations of Homo sapiens AIMP2 in PhosphoSitePlus, through Pathway Commons

AIMP2 has its phosphorylation controlled by MAPK14 [PMID 27197155].